MNXR167541: tetracenomycin F2 cyclase

Reaction: tetracenomycin F1 + H2O = H(+) + tetracenomycin F2
Mass and charge balanced.
Compounds:
- tetracenomycin F1 (MNXM1371568; chebi:74931), C20H13O7, charge -1, SMILES CC1=C2C(=CC(O)=C1C(=O)[O-])C=C1CC3=C(C(=O)C1=C2O)C(O)=CC(O)=C3
- H2O (WATER; mnx:WATER), H2O, charge 0, SMILES [H]O[H]
- H(+) (MNXM1; mnx:PROTON), H, charge 1, SMILES [H+]
- tetracenomycin F2 (MNXM740785; chebi:77982), C20H14O8, charge -2, SMILES CC(=O)C1=C(O)C2=C(C=C1/C=C(/O)CC(=O)[O-])CC1=C(C2=O)C(O)=CC([O-])=C1
EC numbers: 4.2.1.154 (tetracenomycin F2 cyclase)

The same reaction in each source database:
- Rhea 38851: tetracenomycin F2 + H(+) = tetracenomycin F1 + H2O
